EC 3.4.23.15: renin (BRENDA) (part 8 of 9)
Reaction: cleavage of Leu-/- bond in angiotensinogen to generate angiotensin I

Post-translational modification:
- no glycoprotein; Bos taurus [Hirose 1982]
- pituitary renin; Sus scrofa [Inagami 1989]
- glycoprotein; Homo sapiens, Echis ocellatus [Kher 2009, Yan 2019, Wilkinson 2017]
- proteolytic modification (the inactive prorenin needs to be proteolytically activated to the mature active renin); Homo sapiens [Cobankara 2005]
- proteolytic modification (the inactive prorenin needs to be proteolytically activated to the mature active renin, activation in vitro by trypsin at 37°C); Rattus norvegicus [Vidotti 2004]
- proteolytic modification (the inactive prorenin needs to be proteolytically activated to the mature active renin, activation of the recombinant prorenin in vitro by trypsin at 25°C and pH 6.5); Rattus norvegicus [Nabi 2006]
- side-chain modification (glycoprotein); Xenopus laevis, Homo sapiens, Rattus norvegicus, Sus scrofa, Mus musculus, Canis lupus familiaris [Faust 1987, Inagami 1985, Takaori 1993, Yamauchi 1992, Inagami 1977, Cohen 1972, Inagami 1989, Mathews 1996, Sielecki 1989]
- side-chain modification (phosphorylation); Xenopus laevis [Faust 1987]

Variants:
- transgenic expression in Ren2 rat results in hypertension, insulin resistance, and cardiovascular damage. Treatment of young heterozygous male Ren2 and age-matched control rats with renin inhibitor aliskiren leads to significantly increased blood pressure, NADPH oxidase activity and subunit immunostaining, 3-nitrotyrosine, perivascular fibrosis, mitochondrial content and markers of activity in Ren2 rats. Both renin inhibition and blockade of the Ang I type receptor significantly attenuate cardiac functional and structural alterations; Mus musculus [Whaley-Connell 2008]
- treatment of transgenic Ren2 rat results in systemic insulin resistance with decreased skeletal muscle insulin metabolic signaling and glucose uptake. Effects are associated with increased angiotensin II, mineralocorticoid receptor, angiotensin type I receptor, oxidative stress, and reduced tyrosine insulin receptor substrate phosphorylation, protein kinase B/(Akt) phosphorylation and GLUT-4 immunostaining; Mus musculus [Lastra 2009]
- D226A (inactive); Homo sapiens [Yan 2019]
- G149S/S150T (mutant enzyme shows lower specific activities than native renin. 50% loss in specific activity with 4-(4'-(dimethylaminophenylazo))-benzoyl-gamma-aminobutyryl-Ile-His-Pro-Phe-His-Leu-Val-Ile-His-Thr-EDANS and 4-(4'-(dimethylaminophenylazo))-benzoyl-gamma-aminobutyryl-Ile-His-Pro-Phe-His-Leu-Val-Ile-His-Thr-EDANS. Mutation has no effect on substrate specificity of canine renin); Canis lupus familiaris [Bukhtiyarov 2007]
- G149S/S150T/V286L (mutant enzyme shows lower specific activities than native renin); Canis lupus familiaris [Bukhtiyarov 2007]
- V286L (mutant enzyme shows lower specific activities than native renin); Canis lupus familiaris [Bukhtiyarov 2007]

Subunits:
- x * 42000, SDS-PAGE; Echis ocellatus [Wilkinson 2017]
- x * 46000, recombinant prorenin, SDS-PAGE, x * 42000, recombinant renin, SDS-PAGE; Rattus norvegicus [Nabi 2006]
- monomer; Homo sapiens, Mus musculus [Inagami 1984, Inagami 1989]
- monomer (1 * 36000 Da, SDS-PAGE); Canis lupus familiaris [Inagami 1989]
- monomer (1 * 36000-38000 Da, SDS-PAGE); Rattus norvegicus [Inagami 1989]
- monomer (1 * 40000-50000 Da, SDS-PAGE); Homo sapiens [Inagami 1989]
- monomer (42000 Da and 32500 Da, held together by a disulfide bond); Homo sapiens [Vlahos 1990]
- monomer (heavy chain: 31036 Da, 288 amino acids, light chain: 5458 Da, 48 amino acids, linked by disulfide bridge, SDS-PAGE, gel filtration after reducing and carboxymethylation, amino acid sequence); Mus musculus [Inagami 1984, Misono 1982a, Misono 1982b]
- monomer (isoenzymes A0, A, C, E: 30000 Da, isoenzyme D: 33000 Da, SDS-PAGE); Mus musculus [Ho 1982]

Molecular weight:
- comparison of amino acid sequences with other aspartate proteinases; Mus musculus [Inagami 1983]
- comparison with other proteases; Homo sapiens [Inagami 1984]
- 26000 Da (mouse, gamma-renin, non-denaturing SDS-PAGE); Mus musculus [Poe 1983]
- 31000-44000 Da; Mus musculus, Homo sapiens [Inagami 1989]
- 31000-44000 Da (SDS-PAGE); Homo sapiens [Slater 1981b]
- 31000-44000 Da (SDS-PAGE, different values with and without reducing agents); Mus musculus [Poe 1983]
- 31000-44000 Da (active renin, gel filtration HPLC); Homo sapiens [Shinagawa 1986]
- 31000-44000 Da (gel electrophoresis); Homo sapiens [Galen 1979]
- 31000-44000 Da (gel filtration); Rattus norvegicus, Mus musculus, Bos taurus, Homo sapiens, Sus scrofa [Figueiredo 1983, Ho 1982, Hirose 1982, Yokosawa 1980, Ito 1979, Galen 1979, Matoba 1978, Cohen 1972, Inagami 1989]
- 31000-44000 Da (sedimentation equilibrium centrifugation); Homo sapiens, Mus musculus [Yokosawa 1980, Cohen 1972]
- 36000 Da (1 * 36000 Da, SDS-PAGE); Canis lupus familiaris [Inagami 1989]
- 36490 Da (submaxillary gland, amino acid sequence); Mus musculus [Misono 1982b]
- 38000 Da (gel filtration); Mus musculus [Inagami 1989]
- 41000 Da (non-denaturing SDS-PAGE); Homo sapiens [Vlahos 1990]
- 42000 Da (42000 Da and 32500 Da, held together by a disulfide bond); Homo sapiens [Vlahos 1990]
- 42000 Da (gel filtration); Homo sapiens, Canis lupus familiaris [Inagami 1989]
- 42000 Da (x * 46000, recombinant prorenin, SDS-PAGE, x * 42000, recombinant renin, SDS-PAGE); Rattus norvegicus [Nabi 2006]
- 44000 Da (gel filtration, renal active renin); Homo sapiens [Takaori 1993]
- 45000-59000 Da (gel filtration); Sus scrofa, Homo sapiens [Takii 1982, Ito 1979, Morris 1978]
- 45000-59000 Da (prorenin, activation by trypsin, or acidification, or pepsin, immunoprecipitation); Homo sapiens [Egan 1988]
- 46000 Da (gel filtration, plasma active renin); Homo sapiens [Takaori 1993]
- 46000 Da (x * 46000, recombinant prorenin, SDS-PAGE, x * 42000, recombinant renin, SDS-PAGE); Rattus norvegicus [Nabi 2006]
- 48000 Da (gel filtration, plasma inactive renin); Homo sapiens, Rattus norvegicus [Takaori 1993, Hosoi 1991]
- conformation of flexible region; Homo sapiens [Liu 1988, Fehrentz 1988]

pH optimum:
- 4-4.5 (substrate benzyloxycarbonyl-Pro-Phe-His-Leu-Leu-Val-Tyr-Ser-beta-naphthylamide); Rattus norvegicus [Matoba 1978]
- 4-5.5; Rattus norvegicus [Shenoy 1997]
- 5.5; Homo sapiens [Slater 1981b, Takaori 1993]
- 5.5-6.5 (hog plasma angiotensinogen as substrate); Rattus norvegicus [Matoba 1978]
- 5.5-6.8; Homo sapiens [Pilote 1995]
- 5.5-7 (kidney); Sus scrofa [Inagami 1977]
- 6; Canis lupus familiaris [Bukhtiyarov 2007]
- 6-6.5 (rat plasma angiotensinogen as substrate); Rattus norvegicus [Matoba 1978]
- 6-7.5; Homo sapiens [Evans 1990]
- 6.5-7.5; Bos taurus [Hirose 1982]
- 7-7.5; Rattus norvegicus [Hosoi 1991]
- 7-9; Rattus norvegicus [Yamauchi 1992]
- 7.5 (assay at); Rattus norvegicus [Vidotti 2004]
- 7.6; Homo sapiens [Ito 1979]
- 8 (assay at); Homo sapiens [Yuan 2006]

pH range:
- 5 (no activity below); Bos taurus, Homo sapiens [Hirose 1982, Galen 1979]
- 6-8.5 (more than 30% activity); Homo sapiens [Ito 1979]

Temperature optimum:
- 37 °C (assay at); Rattus norvegicus, Mus musculus, Homo sapiens [Vidotti 2004, Uddin 2004, Yuan 2006]

pH stability:
- 3.3 (20 min, 50% activity); Sus scrofa [Inagami 1977]

Stability:
- bovine serum albumin, stabilization; Homo sapiens, Rattus norvegicus [Yokosawa 1980, Matoba 1978]
- dilution below 1 mg/ml, inactivation; Mus musculus, Homo sapiens [Poe 1983, Yokosawa 1980]
- freezing/thawing, inactivation; Mus musculus, Homo sapiens, Rattus norvegicus, Sus scrofa [Poe 1983, Yokosawa 1980, Matoba 1978, Inagami 1977]

Storage:
- -20°C, 0.02 M sodium phosphate buffer, pH 6.2, 0.025 M NaCl, 6 months, 90% activity; Homo sapiens [Yokosawa 1980]
- -20°C, 1 month, 70% activity; Rattus norvegicus [Matoba 1978]
- -20°C, 50 mM sodium acetate buffer, pH 5.38, 6 months; Mus musculus [Poe 1983]
- -20°C, pH 7.0, 8 weeks; Sus scrofa [Inagami 1977]
- -20°C, prorenin, pH 6.5, 0.05% bovine serum albumin, at least 10 days; Sus scrofa [Takii 1982]
- -70°C, 1 mg/ml protein, at least 1 year; Homo sapiens [Egan 1988]
- -70°C, or -20°C, or 4°C, neutral pH; Homo sapiens [Slater 1981a]
- -90°C, or -10°C, 10 months; Homo sapiens [Galen 1979]
- 0.02M potassium phosphate buffer, pH 7.5, 1 year; Homo sapiens [Slater 1981b]
- 4°C, inactive renin, 0.1 M phosphate buffer, 1 week; Homo sapiens [Kim 1986]
- 4°C, pH 4.6, at least 4 months; Rattus norvegicus [Figueiredo 1983]
- 4°C, pH 5. 0 or 7.0, 8 weeks; Sus scrofa [Inagami 1977]

Crystal structure:
- hanging drop vapor diffusion method, recombinant renin. Crystal structure of recombinant renin in complex with 5-[4-[(3,5-difluorobenzyl)amino]phenyl]-6-ethylpyrimidine-2,4-diamine, 6-ethyl-5-[1-(3-methoxypropyl)-2-phenyl-1,2,3,4-tetrahydroquinolin-7-yl]pyrimidine-2,4-diamine, and N-[2-([2-amino-6-ethyl-5-[4-(3-methoxypropyl)-2,2-dimethyl-3-oxo-3,4-dihydro-2H-1,4-benzoxazin-6-yl]pyrimidin-4-yl]amino)ethyl]naphthalene-2-sulfonamide; Homo sapiens [Sarver 2007]
- in complex with angiotensinogen, sitting drop vapor diffusion method, using 1.74 M (NH4)2SO4 and 0.1 M Tris, pH 7.6; Homo sapiens [Yan 2019]
- in complex with the (+)- and (-)-enantiomer of inhibitor 7-[4-[3-(2-chloro-3,6-difluorophenoxy)propyl]phenyl]-N-cyclopropyl-N-(2,3-dichlorobenzyl)-3,9-diazabicyclo[3.3.1]non-6-ene-6-carboxamide. The hydrophobic interactions dominate the positioning of the inhibitors with the pseudosymmetry of the central template being able to establish the necessary hydrogen bonds in either orientation. Substitution of either of the two nitrogen atoms abolishes this pseudosymmetry and completely abrogates this observed effect; Homo sapiens [Bezencon 2009]
- modeling of stereo structure of the complex of human renin with dipeptide YY. The loss of inhibitory activiy at basic pH values may be due to a local shift of YY from the center of the renin cleft into the N-domain side; Homo sapiens [Sultana 2009]

Cloning:
- expressed in CHO cells; Homo sapiens [Yamashita 2016]
- expression in CHO cells; Homo sapiens [Evans 1990, Mathews 1996, Sielecki 1989]
- expression in COS cells; Homo sapiens [Sarver 2007]
- expression in Cos-1 cells; Homo sapiens [Norman 1991]
- expression in COS-7 and CHO cells; Rattus norvegicus [Yamauchi 1992]
- expression in DAMP cells; Homo sapiens [Pilote 1995]
- expression in human kidney cell line 293; Homo sapiens [Vlahos 1990]
- expression in Sf9/baculovirus cells; Homo sapiens [Mathews 1996]
- expression in transgenic mice; Homo sapiens [Takaori 1993, Geoghegan 1991]
- expression of prorenin in CHO cells; Rattus norvegicus [Hosoi 1991]
- expression of prorenin in CHO cells, expression of the FLAG-tagged renin/prorenin receptor in the cytoplasm of Trichoplusia ni Tn-5B1-4 insect cells using the baculovirus transfection system, subcloning in Escherichia coli strain DH10; Rattus norvegicus [Nabi 2006]
- full-length prorenin is expressed in HEK 293 cells; Canis lupus familiaris [Bukhtiyarov 2007]
- transgenic expression in Ren2 rat; Mus musculus [Whaley-Connell 2008]

Purification:
- 2 components; Rattus norvegicus [Figueiredo 1983, Campbell 1991]
- 2 forms; Homo sapiens [Slater 1981b]
- 2 isoenzymes; Mus musculus [Cohen 1972]
- 3 forms; Homo sapiens [Galen 1979]
- 3 isoenzymes; Rattus norvegicus [Matoba 1978]
- 5 forms; Mus musculus [Ho 1982]
- ammonium sulfate precipitation and Resource S column chromatography; Homo sapiens [Yamashita 2016]
- full-length prorenin is expressed in HEK 293 cells, purified and converted to its active form by trypsin-mediated cleavage of the 43 residue propeptide; Canis lupus familiaris [Bukhtiyarov 2007]
- inactive renin, activated by trypsin; Homo sapiens [Kim 1986]
- Mono Q column chromatography and phenyl Superose column chromatography; Echis ocellatus [Wilkinson 2017]
- post-transitionally modified forms; Mus musculus [Poe 1984]
- prorenin; Homo sapiens [Egan 1988]
- prorenin activated by trypsin; Rattus norvegicus [Hosoi 1991]
- recombinant renin; Homo sapiens, Rattus norvegicus [Geoghegan 1991, Yamauchi 1992, Vlahos 1990, Pilote 1995, Mathews 1996, Sarver 2007]
- renin and gamma-renin; Mus musculus [Poe 1983]
- Superdex S200 gel filtration; Homo sapiens [Yan 2019]

Application:
- diagnostics (comparison of active renin concentration and plasma renin activity for the diagnosis of primary hyperaldosteronism in patients with an adrenal mass, the ratio of plasma renin activity to plasma aldosterone concentration is a screening test for primary hyperaldosteronism); Homo sapiens [Unger 2004]
- diagnostics (the plasma aldosterone-to-renin ratio measuring plasma renin activity, PRA, is used for screening of primary aldosteronism); Homo sapiens [Ferrari 2004]
- diagnostics (the ratio of plasma aldosterone concentration to plasma renin activity is used for screening for primary aldosteronism in hypertension, development of a test method, overview); Homo sapiens [Schwartz 2005]
- medicine (blockade of renin activation is a therapeutic target to prevent glomerular injury and associated proteinuria); Rattus norvegicus [Whaley-Connell 2010]
- medicine (depending on incubation conditions, circulating renin inhibitors interfere with the recognition of active renin molecules by the monoclonal antibodies used in commercial available assays. Careful considerations must therefore by given to the methodology used for quantifying immunoreactive plasma active renin when patients are treated with renin inhibitors, to avoid an overestimation of the magnitude of active renin release attributable to conformational changes in plasma prorenin); Homo sapiens [Menard 2006]
- medicine (direct renin inhibition with aliskiren represents an effective option for the long-term treatment of essential hypertension); Homo sapiens [Schmieder 2009]
- medicine (hypertension is a pathophysiologically heterogeneous condition in which renin-angiotensin system activity is an important determinant of the blood pressure response to antihypertensive drug treatment. The pretreatment plasma renin activity level is a significant predictor of treatment efficacy despite the different experimental designs employed and the ethnically diverse populations evaluated. These observations support the case that pathophysiologic markers such as plasma renin activity should be incorporated into the design of studies that assess antihypertensive treatment strategies); Homo sapiens [Blumenfeld 2008]
- medicine (in patients with biopsy-confirmed post-transplant glomerulonephritis, statins and renal reini-angiotensin system blockers prolong graft survival. The effect persists after adjustment for presentation with nephrotic syndrome, graft dysfunction, mean arterial pressure, immunosuppression enhancement with mycophenolate mofetil); Homo sapiens [Pazik 2008]
- medicine (inhibition of the renin-angiotensin-aldosterone system plays a pivotal role in preventing and treating diabetic nephropathy. Inhibition of renin with aliskiren decreases blood pressure in patients with hypertension. Direct renin inhibition with aliskiren has antiproteinuric effects in type 2 diabetic patients with nephropathy and additive proteinuric effects when used in diabetic patients already treated with the maximal dose of angiotensin type 1 receptor blockers); Homo sapiens [Komers 2009]
- medicine (plasma active renin concentration is superior to plasma renin activity and a high plasma active renin concentration is an independent prognostic predictor in heart failure patients who are already receiving angiotensin-converting enzyme inhibitors or angiotensin-receptor blockers); Homo sapiens [Tsutamoto 2007]
- medicine (plasma renin activity is an independent predictor of morbidity and mortality in patients with hypertension); Homo sapiens [Ferrario 2010]
- medicine (renin angiotensin system inhibition improves diabetic nephropathy at several levels, independently of its effects on blood pressure and glycemic control, via mechanisms depending of renal oxidative stress); Rattus norvegicus [Gradman 2008]
- medicine (renin inhibition improves systemic insulin sensitivity, insulin metabolic signaling and glucose transport, along with normalization of angiotensin II, angiotensin type I receptor and mineralocorticoid receptor levels, oxidative stress markers, fibrosis and mitochondrial structural abnormalities); Mus musculus [Lastra 2009]
- medicine (renin inhibition is the preferred pharmacologic approach to blockade of the renin-angiotensin system. Renin inhibition offers substantial promise for cardioprotection and renoprotection); Homo sapiens [Kher 2009]
- medicine (renin inhibition with aliskiren is useful for antihypertensive treatment in patients with severe arterial hypertension, in patients with an already long-lasting course of disease, and in the presence of comorbidities such as diabetes mellitus); Homo sapiens [Mueller 2010]
- medicine (renin is a target to prevent hypertension); Homo sapiens [Hanessian 2010]
- medicine (renin-angiotensin system inhibition is used as treatment for the primary and secondary prevention of atrial fibrillation); Homo sapiens [Schneider 2010]
- medicine (there is an association of polymorphisms of renin-angiotensin-aldosterone system genes with the risk of non-control of hypertension in angiotensin-converting enzyme inhibitor drugs-treated patients); Homo sapiens [Morales-Suarez-Varela 2010]
- pharmacology (after 12 weeks of treatment in patients with hypertension, aliskiren, atenolol and aliskiren/atenolol lower systolic and diastolic blood pressure from baseline by 14.3/11.3, 14.3/13.7 and 17.3/14.1 mmHg, respectively. Systolic blood pressure reductions with aliskiren/atenolol are significantly greater than those with aliskiren or atenolol alone, and diastolic blood pressure reductions are greater than with aliskiren alone. Diastolic blood pressure changes are larger with atenolol than with aliskiren. Aliskiren, atenolol and aliskiren/atenolol reduce geometric mean plasma renin activity from baseline by 65%, 52% and 61%, respectively. In patients with moderate or high baseline plasma renin activity, plasma renin activity is reduced to low levels at week 12 endpoint in a greater proportion of patients receiving aliskiren or aliskiren/atenolol than with atenolol. Aliskiren treatment is associated with numerically lower rates of adverse events and discontinuations due to adverse events compared with atenolol or combination treatment, and unlike atenolol is not associated with bradycardia); Homo sapiens [Dietz 2008]
- pharmacology (aliskiren at the highest approved dose of 300 mg once daily for 7 days and a 4-fold higher dose has no effect on cardiac repolarization or conduction in healthy volunteers); Homo sapiens [Ayalasomayajula 2008]
- pharmacology (co-administration of aliskiren results in changes below 30% in pharmacokinetic parameters AUC and Cmax of digoxin, atorvastatin, o-hydroxyatorvastatin, and p-hydroxyatorvastatin, indicating no clinically significant interaction with P-glycoprotein or CYP3A4 substrates. Aliskiren AUC is significantly increased by coadministration with atorvastatin or ketoconazole); Homo sapiens [Vaidyanathan 2008]
- pharmacology (detailed pharmacodynamic analysis of aliskiren in humans. Development of an integrated pharmacokinetik/pharmacodynamic model for aliskiren, including an empirical submodel to account for additional complexities arising from multiple dosing); Homo sapiens [Hong 2008]
- pharmacology (renal vasodilation in healthy people with renin inhibitor aliskiren exceeds responses seen with angiotensin-converting enzyme inhibitors and angiotensin receptor blockers. The effects are longer lasting and are associated with significant natriuresis. Aliskiren may provide more complete and more effective blockade of the renin-angiotensin system); Homo sapiens [Fisher 2008]
- pharmacology (study on long-term safety, tolerability, and antihypertensive efficacy on Japanese patients with mild to moderate essential hypertension. Aliskiren alone or in combination with a diuretic or a calcium channel blocker is well tolerated. The incidence of suspected study-related adverse events was 25.3%. The overall responder efficacy was 73.3% at the endpoint. A clinically meaningful reduction of 17.6/12.8 m Hg from baseline was achieved in the mean sitting blood pressure at the endpoint); Homo sapiens [Kushiro 2009]
- pharmacology (the renin-angiotensin system is a potential target for lymphangioleiomyomatosis therapy); Homo sapiens [Valencia 2006]

References:
[Poe 1983] Poe, M.; Wu, J.K.; Florance, J.R.; Rodkey, J.A.; Bennett, C.D.; Hoogsteen, K. Purification and properties of renin and gamma-renin from the mouse submaxillary gland (1983), J. Biol. Chem., 258, 2209-2216.
[Figueiredo 1983] Figueiredo, A.F.S.; Takii, Y.; Tsuji, H.; Kato, K.; Inagami, T. Rat kidney renin and cathepsin D: purification and comparison of properties (1983), Biochemistry, 22, 5476-5481.
[Liu 1988] Liu, C.F.; Fehrentz, J.A.; Heitz, A.; LeNguyen, D.; Castro, B.; Heitz, F.; Carelli, C.; Galen, F.X.; Corval, P. Synthesis, conformation, and antibody recognition of peptides built of the sequence of the flap of human renin (1988), Tetrahedron, 44, 675-683.
[Fehrentz 1988] Fehrentz, J.A.; Heitz, A.; Seyer, R.; Fulcrand, P.; Devilliers, R.; Castro, B.; Heitz, F.; Carelli, C. Peptides mimicking the flap of human renin: Synthesis, conformation, and antibody recognition (1988), Biochemistry, 27, 4071-4078.
[Egan 1988] Egan, D.A.; Grzegorczyk, V.; Tricarico, K.A.; Rueter, A.; Hollemann, W.H.; Marcotte, P.A. Human placental chorionic renin: Production, purification and characterization (1988), Biochim. Biophys. Acta, 965, 68-75.
[Faust 1987] Faust, P.L.; Chirgwin, J.M.; Kornfeld, S. Renin, a secretory glycoprotein, acquires phosphomannosyl residues (1987), J. Cell Biol., 105, 1947-1955.
[Shinagawa 1986] Shinagawa, T.; Do, Y.S.; Tam, H.; Hsueh, W.A. Complete purification of human renal renin and sequence of the amino terminus (1986), Biochem. Biophys. Res. Commun., 139, 446-454.
[Kim 1986] Kim, S.J.; Hirose, S.; Murakami, K. Purification of human plasma inactive renin by immunoaffinity chromatography on profragment-specific IgG (1986), Biochim. Biophys. Acta, 873, 27-30.
[Inagami 1985] Inagami, T.; Misono, K.; Chang, J.J.; Takii, Y.; Dykes, C. Renin and general aspartyl proteases: Differences and similarities in structure and function (1985), Aspartic Proteinases and their Inhibitors, Proc. FEBS Adv. Course, Meeting Date 1984 (Kostka, V. , ed. ), de Gruyter, Berlin, New York, , 318-337.
[Inagami 1984] Inagami, T.; Misono, K.S.; Chang, J.J.; Takii, Y. Biochemistry of renin (1984), Biochem. Soc. Trans., 12, 951-953.
[Poe 1984] Poe, M.; Bergstrom, A.R.; Wu, J.K.; Bennett, C.D.; Rodkey, J.A.; Hoogsteen, K. Mouse submaxillary gland renin (1984), J. Biol. Chem., 259, 8358-8362.
[Inagami 1983] Inagami, T.; Chang, J.J.; Dykes, C.W.; Takii, Y.; Kisaragi, M.; Misono, K.S. Renin: Structural features of active enzyme and inactive precursor (1983), Fed. Proc., 42, 2729-2734.
[Ho 1982] Ho, S.C.; Izumi, H.; Michelakis, A.M. The purification and characterization of multiple forms of mouse submaxillary gland renin (1982), Biochim. Biophys. Acta, 717, 405-413.
[Misono 1982a] Misono, K.S.; Inagami, T. Structure of mouse submaxillary gland renin (1982), J. Biol. Chem., 257, 7536-7540.
[Norman 1991] Norman, J.A.; Hadjilambris, O.; Baska, R.; Sharp, D.Y.; Kumar, R. Stable expression, secretion, and characterization of active human renin in mammalian cells (1991), Mol. Pharmacol., 41, 53-59.
[Hirose 1982] Hirose, S.; Ohsawa, T.; Inagami, T.; Murakami, K. Brain renin from bovine anterior pituitary (1982), J. Biol. Chem., 257, 6316-6321.
[Slater 1981a] Slater, E.E. Renin (1981), Methods Enzymol., 80, 427-442.
[Takii 1982] Takii, Y.; Inagami, T. Purification of a completely inactive renin from hog kidney and identification as renin zymogen (1982), Biochem. Biophys. Res. Commun., 104, 133-140.
[Slater 1981b] Slater, E.E.; Strout, H.V. Pure human renin (1981), J. Biol. Chem., 256, 8164-8171.
[Yokosawa 1980] Yokosawa, H.; Holladay, L.A.; Inagami, T.; Haas, E.; Murakami, K. Human renal renin (1980), J. Biol. Chem., 255, 3498-3502.
[Takaori 1993] Takaori, K.; Kim, S.; Fukamizu, A.; Sagara, M.; Hosoi, M.; Katsuki, M.; Murakami, K.; Yamamoto, K. Biochemical characteristics of human renin expressed in transgenic mice (1993), Clin. Sci., 84, 21-29.
[Geoghegan 1991] Geoghegan, K.F.; Lanzetti, A.J.; Ammirati, M.J.; Danley, D.E.; O'Connor, B.A.; Hobart, P.M. Simple procedure for recovery of crystallizable human recombinant renin from mammalian cell-conditioned medium (1991), Adv. Exp. Med. Biol., 306, 379-381.
[Ito 1979] Ito, T.; Devaux, C.; Gautray, J.P.; Menard, J.; Corvol, P. Physicochemical properties of non-activated and activated renin from human amniotic fluid (1979), Biochim. Biophys. Acta, 569, 202-210.
[Galen 1979] Galen, F.X.; Devaux, C.; Guyenne, T.; Menard, J.; Corvol, P. Multiple forms of human renin (1979), J. Biol. Chem., 254, 4848-4855.
[Matoba 1978] Matoba, T.; Murakami, K.; Inagami, T. Rat renin: Purification and characterization (1978), Biochim. Biophys. Acta, 526, 560-571.
[Morris 1978] Morris, B.J. Properties of the activation by pepsin of inactive renin in human amniotic fluid (1978), Biochim. Biophys. Acta, 527, 86-97.
[Yamauchi 1992] Yamauchi, T.; Suzuki, F.; Takahashi, A.; Tsutsumi, I.; Hori, H.; Watanabe, T.; Ishizuka, Y.; Nakamura, Y.; Muakami, K. Expression of rat renin in mammalian cells and its purification (1992), Clin. Exp. Hypertens. A, 14, 377-392.
[Inagami 1977] Inagami, T.; Murakami, K. Pure renin (1977), J. Biol. Chem., 252, 2978-2983.
[Cohen 1972] Cohen, S.; Taylor, J.M.; Murakami, K.; Michelakis, A.M.; Inagami, T. Isolation and characterization of renin-like enzymes from mouse submaxillary glands (1972), Biochemistry, 11, 4286-4293.
[Campbell 1991] Campbell, D.J.; Valentijn, A.J.; Condron, R. Purification and amino-terminal sequence of rat kidney renin: Evidence for a two-chain structure (1991), J. Hypertens., 9, 29-33.
[Inagami 1989] Inagami, T. Structure and function of renin (1989), J. Hypertens., 7, S3-S7.
[Evans 1990] Evans, D.B.; Cornette, J.C.; Sawyer, T.K.; Staples, D.J.; De Vaux, A.E.; Sharma, S.K. Substrate specificity and inhibitor structure-activity relationships of recombinant human renin: Implications in the in vivo evaluation of renin inhibitors (1990), Biotechnol. Appl. Biochem., 12, 161-175.
[Vlahos 1990] Vlahos, C.J.; Walls, J.D.; Berg, D.T.; Grinnel, B.W. The purification and characterization of recombinant human renin expressed in the human kidney cell line 293 (1990), Biochem. Biophys. Res. Commun., 171, 375-383.
[Pilote 1995] Pilote, L.; McKercher, G.; Thibeault, D.; Lamarre, D. Enzymatic characterization of purified recombinant human renin (1995), Biochem. Cell Biol., 73, 163-170.
[Mathews 1996] Mathews, S.; Doebli, H.; Pruschy, M.; Bosser, R.; D'Arcy, A.; Oefner, C.; Zulauf, M.; Gentz, R.; Breu, V.; Matile, H.; Schlaeger, J.; Fischli, W. Recombinant human renin produced in different expression systems: Biochemical properties and 3D structure (1996), Protein Expr. Purif., 7, 81-91.
[Shenoy 1997] Shenoy, U.; Cassis, L. Characterization of renin activity in brown adipose tissue (1997), Am. J. Physiol., 272, 989-999.
[Hosoi 1991] Hosoi, M.; Kim, S.; Yamauchi, T.; Watanabe, T.; Murakami, K.; Suzuki, F.; Takahashi, A.; Nakamura, Y.; Yamamoto, K. Similarity between physiochemical properties of recombinant rat prorenin and native inactive renin (1991), Biochem. J., 275, 727-731.
[Sielecki 1989] Sielecki, A.R.; Hayakawa, K.; Fujinaga, M.; Murphy, M.E.P.; Fraser, M.; Muir, S.K.; Carilli, C.T.; Lewicki, J.A.; Baxter, J.D.; James, M.N.G. Structure of recombinant human renin, a target for carciovascular-active drugs, at 2.5 A resolution (1989), Science, 243, 1346-1351.
[Misono 1982b] Misono, K.; Chang, J.; Inagami, T. Amino acid sequence of mouse submaxillary gland renin (1982), Proc. Natl. Acad. Sci. USA, 79, 4858-4862.
[Vidotti 2004] Vidotti, D.B.; Casarini, D.E.; Cristovam, P.C.; Leite, C.A.; Schor, N.; Boim, M.A. High glucose concentration stimulates intracellular renin activity and angiotensin II generation in rat mesangial cells (2004), Am. J. Physiol. Renal Physiol., 286, F1039-F1045.
[Valencia 2006] Valencia, J.C.; Pacheco-Rodriguez, G.; Carmona, A.K.; Xavier, J.; Bruneval, P.; Riemenschneider, W.K.; Ikeda, Y.; Yu, Z.X.; Ferrans, V.J.; Moss, J. Tissue-specific renin-angiotensin system in pulmonary lymphangioleiomyomatosis (2006), Am. J. Respir. Cell Mol. Biol., 35, 40-47.
[Uddin 2004] Uddin, M.; Harris-Nelson, N. Renin activity and angiotensin I concentration in genetically selective inbred line of hypertensive mice (2004), Biochem. Biophys. Res. Commun., 316, 842-844.
[Yuan 2006] Yuan, L.; Wu, J.; Aluko, R.E.; Ye, X. Kinetics of renin inhibition by sodium houttuyfonate analogs (2006), Biosci. Biotechnol. Biochem., 70, 2275-2280.
[Schwartz 2005] Schwartz, G.L.; Turner, S.T. Screening for primary aldosteronism in essential hypertension: diagnostic accuracy of the ratio of plasma aldosterone concentration to plasma renin activity (2005), Clin. Chem., 51, 386-394.
[Unger 2004] Unger, N.; Lopez Schmidt, I.; Pitt, C.; Walz, M.K.; Philipp, T.; Mann, K.; Petersenn, S. Comparison of active renin concentration and plasma renin activity for the diagnosis of primary hyperaldosteronism in patients with an adrenal mass (2004), Eur. J. Endocrinol., 150, 517-523.
[Nabi 2006] Nabi, A.H.; Kageshima, A.; Uddin, M.N.; Nakagawa, T.; Park, E.Y.; Suzuki, F. Binding properties of rat prorenin and renin to the recombinant rat renin/prorenin receptor prepared by a baculovirus expression system (2006), Int. J. Mol. Med., 18, 483-488.
[Ferrari 2004] Ferrari, P.; Shaw, S.G.; Nicod, J.; Saner, E.; Nussberger, J. Active renin versus plasma renin activity to define aldosterone-to-renin ratio for primary aldosteronism (2004), J. Hypertens., 22, 377-381.
[Cobankara 2005] Cobankara, V.; Oztuerk, M.A.; Kiraz, S.; Ertenli, I.; Haznedaroglu, I.C.; Pay, S.; Calgueneri, M. Renin and angiotensin-converting enzyme (ACE) as active components of the local synovial renin-angiotensin system in rheumatoid arthritis (2005), Rheumatol. Int., 25, 285-291.
[Blumenfeld 2008] Blumenfeld, J.D. Plasma renin activity for predicting antihypertensive drug efficacy (2008), Am. J. Hypertens., 21, 5-6.
[Sarver 2007] Sarver, R.W.; Peevers, J.; Cody, W.L.; Ciske, F.L.; Dyer, J.; Emerson, S.D.; Hagadorn, J.C.; Holsworth, D.D.; Jalaie, M.; Kaufman, M.; Mastronardi, M.; McConnell, P.; Powell, N.A.; Quin, J.; Van Huis, C.A.; Zhang, E.; Mochalkin, I. Binding thermodynamics of substituted diaminopyrimidine renin inhibitors (2007), Anal. Biochem., 360, 30-40.
[Tsutamoto 2007] Tsutamoto, T.; Sakai, H.; Tanaka, T.; Fujii, M.; Yamamoto, T.; Wada, A.; Ohnishi, M.; Horie, M. Comparison of active renin concentration and plasma renin activity as a prognostic predictor in patients with heart failure (2007), Circ. J., 71, 915-921.
[Gradman 2008] Gradman, A.H.; Kad, R. Renin inhibition in hypertension (2008), J. Am. Coll. Cardiol., 51, 519-528.
[Bukhtiyarov 2007] Bukhtiyarov, Y.; Zecher, M.; Panemangalore, R.; Wu, Z.; Bruno, J.G.; Yuan, J.; Xu, Z.; Dillard, L.W.; McGeehan, G.M.; Harrison, R.K.; Scott, B.B. Cloning, characterization and site-directed mutagenesis of canine renin (2007), J. Biochem., 142, 671-680.
[Menard 2006] Menard, J.; Guyene, T.T.; Peyrard, S.; Azizi, M. Conformational changes in prorenin during renin inhibition in vitro and in vivo (2006), J. Hypertens., 24, 529-534.
[Whaley-Connell 2008] Whaley-Connell, A.; Habibi, J.; Cooper, S.A.; Demarco, V.G.; Hayden, M.R.; Stump, C.S.; Link, D.; Ferrario, C.M.; Sowers, J.R. Effect of renin inhibition and AT1R blockade on myocardial remodeling in the transgenic Ren2 rat (2008), Am. J. Physiol. Endocrinol. Metab., 295, E103-E109.
[Pazik 2008] Pazik, J.; Ostrowska, J.; Lewandowski, Z.; Mroz, A.; Perkowska-Ptasi?ska, A.; Baczkowska, T.; Durlik, M. Renin-angiotensin-aldosterone system inhibitors and statins prolong graft survival in post-transplant glomerulonephritis (2008), Ann. Transplant., 13, 41-45.
[Vaidyanathan 2008] Vaidyanathan, S.; Bartlett, M.; Dieterich, H.A.; Yeh, C.M.; Antunes, A.; Howard, D.; Dole, W.P. Pharmacokinetic interaction of the direct renin inhibitor aliskiren with furosemide and extended-release isosorbide-5-mononitrate in healthy subjects (2008), Cardiovasc. Ther., 26, 238-246.
[Fisher 2008] Fisher, N.D.; Jan Danser, A.H.; Nussberger, J.; Dole, W.P.; Hollenberg, N.K. Renal and hormonal responses to direct renin inhibition with aliskiren in healthy humans (2008), Circulation, 117, 3199-3205.
[Hong 2008] Hong, Y.; Dingemanse, J.; Mager, D.E. Pharmacokinetic/pharmacodynamic modeling of renin biomarkers in subjects treated with the renin inhibitor aliskiren (2008), Clin. Pharmacol. Ther., 84, 136-143.
[Lastra 2009] Lastra, G.; Habibi, J.; Whaley-Connell, A.T.; Manrique, C.; Hayden, M.R.; Rehmer, J.; Patel, K.; Ferrario, C.; Sowers, J.R. Direct renin inhibition improves systemic insulin resistance and skeletal muscle glucose transport in a transgenic rodent model of tissue renin overexpression (2009), Endocrinology, 150, 2561-2568.
[Sultana 2009] Sultana, A.; Nabi, A.H.; Biswas, K.B.; Takemoto, M.; Suzuki, F. A peptide YY inhibits the human renin activity in a pH dependent manner (2009), Front. Biosci., 14, 3286-3291.
[Kushiro 2009] Kushiro, T.; Itakura, H.; Abo, Y.; Gotou, H.; Terao, S.; Keefe, D.L. Long-term safety, tolerability, and antihypertensive efficacy of aliskiren, an oral direct renin inhibitor, in Japanese patients with hypertension (2009), Hypertens. Res., 32, 169-175.
[Ayalasomayajula 2008] Ayalasomayajula, S.; Yeh, C.M.; Vaidyanathan, S.; Flannery, B.; Dieterich, H.A.; Howard, D.; Bedigian, M.P.; Dole, W.P. Effects of aliskiren, a direct renin inhibitor, on cardiac repolarization and conduction in healthy subjects (2008), J. Clin. Pharmacol., 48, 799-811.
[Bezencon 2009] Bezencon, O.; Bur, D.; Weller, T.; Richard-Bildstein, S.; Remen, L.; Sifferlen, T.; Corminboeuf, O.; Grisostomi, C.; Boss, C.; Prade, L.; Delahaye, S.; Treiber, A.; Strickner, P.; Binkert, C.; Hess, P.; Steiner, B.; Fischli, W. Design and preparation of potent, nonpeptidic, bioavailable renin inhibitors (dagger) (2009), J. Med. Chem., 52, 3689-3702.
[Dietz 2008] Dietz, R.; Dechend, R.; Yu, C.M.; Bheda, M.; Ford, J.; Prescott, M.F.; Keefe, D.L. Effects of the direct renin inhibitor aliskiren and atenolol alone or in combination in patients with hypertension (2008), J. Renin Angiotensin Aldosterone Syst., 9, 163-175.
[Whaley-Connell 2010] Whaley-Connell, A.; Nistala, R.; Habibi, J.; Hayden, M.R.; Schneider, R.I.; Johnson, M.S.; Tilmon, R.; Rehmer, N.; Ferrario, C.M.; Sowers, J.R. Comparative effect of direct renin inhibition and AT1R blockade on glomerular filtration barrier injury in the transgenic Ren2 rat (2010), Am. J. Physiol. Renal Physiol., 298, F655-F661.
[Schmieder 2009] Schmieder, R.E.; Philipp, T.; Guerediaga, J.; Gorostidi, M.; Smith, B.; Weissbach, N.; Maboudian, M.; Botha, J.; van Ingen, H. Long-term antihypertensive efficacy and safety of the oral direct renin inhibitor aliskiren: a 12-month randomized, double-blind comparator trial with hydrochlorothiazide (2009), Circulation, 119, 417-425.
[Komers 2009] Komers, R. What is the role of renin inhibition in the treatment of diabetic kidney disease? (2009), Curr. Diab. Rep., 9, 447-452.
[Morales-Suarez-Varela 2010] Morales-Suarez-Varela, M.M.; Mansego, M.L.; Martin-Escudero, J.C.; Llopis-Gonzalez, A.; Chaves, F.J.; Lopez-Izquierdo, R.; Frutos-Llanes, R.; Vicedo-Cabrera, A.M. How ineffective hypertension control in subjects treated with angiotensin-converting enzyme inhibitors is related to polymorphisms in the renin-angiotensin-aldosterone system (2010), Eur. J. Pharm. Sci., 39, 380-386.
[Schneider 2010] Schneider, M.P.; Hua, T.A.; Boehm, M.; Wachtell, K.; Kjeldsen, S.E.; Schmieder, R.E. Prevention of atrial fibrillation by renin-angiotensin system inhibition a meta-analysis (2010), J. Am. Coll. Cardiol., 55, 2299-2307.
[Kher 2009] Kher, V. Renin inhibition - benefit beyond hypertension control (2009), J. Assoc. Physicians India, 57, 518-20, 525.
[Ferrario 2010] Ferrario, C.M. Addressing the theoretical and clinical advantages of combination therapy with inhibitors of the renin-angiotensin-aldosterone system: antihypertensive effects and benefits beyond BP control (2010), Life Sci., 86, 289-299.
[Mueller 2010] Mueller, A.; Schweizer, J.; Kirch, W.; Schindler, C.; Schindler, C. [Current status of antihypertensive drug treatment in primary care practice at launch of the new renin inhibitor aliskiren (RASANT)] (2010), Med. Klin., 105, 155-162.
[Hanessian 2010] Hanessian, S.; Guesne, S.; Chenard, E. Total synthesis of "aliskiren": the first renin inhibitor in clinical practice for hypertension (2010), Org. Lett., 12, 1816-1819.
[Yamashita 2016] Yamashita, S.; Shibata, N.; Boku-Ikeda, A.; Abe, E.; Inayama, A.; Yamaguchi, T.; Higuma, A.; Inagaki, K.; Tsuyuzaki, T.; Iwamoto, S.; Ohno, S.; Yokogawa, T.; Nishikawa, K.; Biswas, K.B.; Nabi, A.H.; Nakagawa, T.; Suzuki, F.; Ebihara, A. Escherichia coli-based production of recombinant ovine angiotensinogen and its characterization as a renin substrate (2016), BMC Biotechnol., 16, 33 .
[Yan 2019] Yan, Y.; Zhou, A.; Carrell, R.W.; Read, R.J. Structural basis for the specificity of renin-mediated angiotensinogen cleavage (2019), J. Biol. Chem., 294, 2353-2364 .
[Wilkinson 2017] Wilkinson, M.C.; Nightingale, D.J.H.; Harrison, R.A.; Wagstaff, S.C. Isolation and characterization of renin-like aspartic-proteases from Echis ocellatus venom (2017), Toxicon, 137, 92-94 .